Uncarine F
KEGG compound C17598

Properties:
  Formula: C21H24N2O4
  Exact mass: 368.1736
  Mol weight: 368.43

Cross-references:
  CAS: 14019-66-0
  PubChem: 96023943
  ChEBI: 81206
  KNApSAcK: C00025222
  J-GLOBAL: J13.909B
